Organism: Homo sapiens

Regulation collected from pathway and interaction resources:
1. AR (Androgen receptor) regulates transcription of [this gene product] [HTRIdb; PMID 20610535]
2. Binding partners, no direction known: TOMM20 [BioGRID, HINT, HPRD, SPIKE; PMID 10982837, 33961781, 35271311, 16189514]; TOMM40 [BioGRID, HINT, SPIKE; PMID 17635912, 15644312, 33083003, 33846286, 33961781, 35733257, 17145710]; TOMM7 [HINT, HPRD, SPIKE; PMID 12198123, 17145710]

Intercellular roles and location: intracellular, transmembrane, transmembrane predicted

Target: TOMM22
Identifier: Q9NS69
Protein name: Mitochondrial import receptor subunit TOM22 homolog